Relations of Homo sapiens FRAT2 in Comparative Toxicogenomics Database, through Pathway Commons
Gene-to-gene relations here were derived automatically, often by joining two papers through a shared chemical. They need not mean that one gene acts on the other.

FRAT2 has its expression controlled by NOG [PMID 27188386].
FRAT2 is affected by Arsenic [PMID 25304211]; Lactic Acid [PMID 30851411]; N(alpha)-methyl-L-tryptophan [PMID 31054353]; N,N,N',N'-tetrakis(2-pyridylmethyl)ethylenediamine [PMID 12756304]; Zinc deficiency [PMID 18593933]; aflatoxin B1 [PMID 27153756]; all-trans-retinoic acid [PMID 23724009]; benzene [PMID 19162166]; carbamazepine [PMID 25979313]; copper(II) sulfate [PMID 19549813]; cyclosporin A [PMID 20106945, 25562108, 27989131]; dorsomorphin [PMID 27188386]; entinostat [PMID 26272509, 27188386]; niclosamide [PMID 36318118]; ozone [PMID 35430440]; paracetamol [PMID 29067470]; quercetin [PMID 21632981]; silicon dioxide [PMID 25895662]; temozolomide [PMID 31758290]; valproic acid [PMID 29154799].